phosphopantothenate-cysteine ligase (EC 6.3.2.5): catalytic mechanism

Phosphopantothenoylcysteine (PPC) synthase is a CTP-dependent enzyme joining L-cysteine to 4'-phosphopantothenate via a peptide bond. This reaction is part of the coenzyme A biosynthesis pathway. In E. coli, PPC synthase activity is performed by the CoaB domain of the bifunctional Dfp protein, with the next step of decarboxylation performed by the CoaC domain. Both domains have catalytic activity on their own.
Reference protein: Coenzyme A biosynthesis bifunctional protein CoaBC, coaBC (P0ABQ0) of Escherichia coli (strain K12)
Reaction: (R)-4'-phosphonatopantothenate(3-) (CHEBI:10986) + L-cysteine zwitterion (CHEBI:35235) + CTP(4-) (CHEBI:37563) => N-[(R)-4-phosphonatopantothenoyl]-L-cysteinate(3-) (CHEBI:59458) + cytidine 5'-monophosphate(2-) (CHEBI:60377) + diphosphate(3-) (CHEBI:33019) + hydron (CHEBI:15378)

Mechanism proposal 1 (rating 3 of 3): Much of the catalytic role of PPC synthase is due to the binding of substrates in the correct positions for reaction. The first half of the reaction attaches CMP onto phosphopantothenate. The carboxylate group of pantothenate is nucleophilic and attacks the alpha-phosphate of CTP (probably activated as an electrophile by coordination to a magnesium ion). Diphosphate is the leaving group, and the activated intermediate 4'-phosphopantothenoyl-CMP is formed. L-cysteine can now bind and its amino group attacks the carbonyl carbon of the ester group. This forms a tetrahedral transition state; the developing negative charge on the carbonyl oxygen is stabilised by a water molecule held by Asn 210. The transition state collapses to form CMP and the product.
Step 1. 
References: Structural Basis of CTP-Dependent Peptide Bond Formation in Coenzyme A Biosynthesis Catalyzed by Escherichia coli PPC Synthetase (PMID:15530362); The Catalytic Mechanism of Indole-3-glycerol Phosphate Synthase: Crystal Structures of Complexes of the Enzyme from Sulfolobus solfataricus with Substrate Analogue, Substrate, and Product (PMID:12054868)

Catalytic residues:
- Asn210 (Asp210 in PDB 1u7u chain A, CATH 3.40.50.10300): activator, electrostatic stabiliser
